coil (ZFIN:ZDB-GENE-000330-8)
GO-CAM causal activity model. Organism: Danio rerio.

Annotated activities:
- coil acts causally upstream of or within spliceosomal snRNP assembly [mutant phenotype: PMID 20357773]
- coil acts causally upstream of or within Cajal body organization [mutant phenotype: PMID 20357773]